EC 1.18.1.1: rubredoxin-NAD+ reductase (BRENDA)
Reaction: 2 reduced rubredoxin + NAD+ + H+ = 2 oxidized rubredoxin + NADH
Class: Oxidoreductases > Acting on iron-sulfur proteins as donors > With NAD+ or NADP+ as acceptor
Synonyms: (flavo)rubredoxin reductase, ABO_0162, dihydronicotinamide adenine dinucleotide-rubredoxin reductase, DPNH-rubredoxin reductase, EC 1.6.7.2, FIRd-reductase, NAD(P)H:rubredoxin reductase, NADH-rubredoxin oxidoreductase, NADH-rubredoxin reductase, NADH: rubredoxin oxidoreductase, NADH:rubredoxin oxidoreductase, NOR, NROR, RdxR, reduced nicotinamide adenine dinucleotide-rubredoxin reductase, reductase, rubredoxin-nicotinamide adenine dinucleotide, rubB, rubredoxin reductase, rubredoxin-NAD reductase
BRENDA pathways: non-pathway related; octane oxidation
KEGG pathways: Fatty acid degradation
MetaCyc pathways: menaquinol-4 biosynthesis II; octane oxidation

Petitdemange, H.; Marczak, R.; Blusson, H.; Gay, R. Isolation and properties of reduced nicotinamide adenine dinucleotiderubredoxin oxidoreductase of Clostridium acetobutylicum (1979), Biochem. Biophys. Res. Commun., 91, 1258-1265.
Organisms: Clostridium acetobutylicum
Substrates and products: 2 ferricyanide + NADH -> 2 ferrocyanide + NAD+ + H+; 2 ferricytochrome c + NADH -> 2 ferrocytochrome c + NAD+ + H+ (weak activity); enzyme catalyzes rubredoxin-dependent reduction of cytochrome c in presence of NADH; NADH + 2,6-dichloroindophenol -> NAD+ + reduced 2,6-dichloroindophenol; NADH + 2-methyl-1,4-naphthoquinone -> NAD+ + 2-methyl-1,4-naphthoquinol; NADH + H+ + 1,4-naphthoquinone -> NAD+ + 1,4-naphthoquinol; NADH + metmyoglobin -> NAD+ + reduced metmyoglobin; NADH + nitroblue tetrazolium -> NAD+ + reduced nitroblue tetrazolium (weak activity); NADH + oxidized rubredoxin -> NAD+ + reduced rubredoxin; NADH + p-benzoquinone -> NAD+ + p-benzoquinol; NADH + p-iodonitrotetrazolium -> NAD+ + reduced p-iodonitrotetrazolium; NADH + p-toluoquinone -> NAD+ + p-toluoquinol
Cofactors: FAD (prosthetic group); NADH; NADPH (no significant reaction with)
Inhibitors (-): 1,10-phenanthroline; 2,4-dinitrophenol; AgNO3; dicoumarol; NEM; p-hydroxymercuribenzoate; Quinacrine; sodium arsenite
Specific activity: 46 µmol/min/mg (rubredoxin-dependent reduction of cytochrome c)
Subunits: monomer (1 * 41000, SDS-PAGE)
Molecular weight: 38000 Da (gel filtration); 41000 Da (1 * 41000, SDS-PAGE)

Marczak, R.; Ballongue, J.; Petitdemange, H.; Gay, R. Regulation of the biosynthesis of NADH-rubredoxin oxidoreductase in Clostridium acetobutylicum (1984), Curr. Microbiol., 10, 165-168.
Organisms: Clostridium acetobutylicum
Natural substrates and products: NADH + oxidized rubredoxin -> NAD+ + reduced rubredoxin (the induction of rubredoxin reductase, normally observed at pH 4.3 is stopped immediately after the addition of rifampicin. The enzyme could play a role in some deacidification mechanism in relation to proton transport)
Substrates and products: NADH + oxidized rubredoxin -> NAD+ + reduced rubredoxin
Cofactors: FAD (prosthetic group); NADH

Ueda, T.; Lode, E.T.; Coon, M.J. Enzymatic omega-oxidation. VI. Isolation of homogeneous reduced diphosphopyridine nucleotide-rubredoxin reductase (1972), J. Biol. Chem., 247, 2109-2116.
Organisms: Pseudomonas oleovorans
Substrates and products: diaphorase activity towards ferricyanide; enzyme catalyzes rubredoxin-dependent reduction of cytochrome c in presence of NADH; NADH + oxidized rubredoxin -> NAD+ + reduced rubredoxin
Cofactors: FAD (1 mol per mol of enzyme); NADH
Specific activity: 82 µmol/min/mg (rubredoxin-dependent reduction of cytochrome c)
Subunits: monomer (1 * 50500, SDS-PAGE)
Molecular weight: 50500 Da (1 * 50500, SDS-PAGE); 55300 Da (calculation from sedimenation and diffusion measurement)

Ueda, T.; Coon, M.J. Enzymatic oxidation. VII. Reduced diphosphopyridine nucleotide-rubredoxin reductase: properties and function as an electron carrier in hydroxylation (1972), J. Biol. Chem., 247, 5010-5016.
Organisms: Pseudomonas oleovorans
Natural substrates and products: NADH + oxidized rubredoxin -> NAD+ + reduced rubredoxin (enzyme is required for fatty acid and alkane hydroxylation)
Substrates and products: 2 ferricyanide + NADH -> 2 ferrocyanide + NAD+ + H+; no activity with spinach ferredoxin, putidaredoxin and adrenodoxin; enzyme catalyzes rubredoxin-dependent reduction of cytochrome c in presence of NADH; NADH + 2,6-dichloroindophenol -> NAD+ + reduced 2,6-dichloroindophenol; NADH + oxidized rubredoxin -> NAD+ + reduced rubredoxin (enzyme catalyzes electron transfer not only to the rubredoxin of Pseudomonas oleovorans but also to the lower molecular weight rubredoxins of the anaerobic bacteria Peptostreptococcus elsdenii, Clostridium pasteurianum and Desulfovibrio gigas)
Cofactors: FAD (1 mol per mol of enzyme); NADH (NADH is highly superior to NADPH as electron donor); NADPH (NADH is highly superior to NADPH as electron donor)
Inhibitors (-): AgNO3; NAD+; NADPH; p-mercuribenzoate; Sodium mersalyl; Tetrodotoxin; thionicotinamide-NAD+

Le Gall, J. Partial purification and study of NAD:rubredoxin oxidoreductase from D. gigas (1968), Ann. Inst. Pasteur (Paris), 114, 109-115.
Organisms: Megalodesulfovibrio gigas
Substrates and products: enzyme catalyzes rubredoxin-dependent reduction of cytochrome c in presence of NADH; NADH + oxidized rubredoxin -> NAD+ + reduced rubredoxin
Cofactors: NADH; NADPH (completely inactive as electron donor)
Inhibitors (-): PCMB
Purification: partial

Claus, R.; Asperger, O.; Kleber, H.P. Properties of rubredoxin reductase from the alkane-assimilating bacterium Acinetobacter calcoaceticus (1979), Z. Allg. Mikrobiol., 19, 695-704.
Organisms: Acinetobacter calcoaceticus
Substrates and products: NADH + 2,6-dichloroindophenol -> NAD+ + reduced 2,6-dichloroindophenol; NADH + Fe(CN)63- -> NAD+ + Fe(CN)64-; NADH + oxidized rubredoxin -> NAD+ + reduced rubredoxin
Cofactors: FAD (prosthetic group); NADH; NADPH (no significant reaction with)
Activators (+): FAD (addition of FAD increases activity)
Inhibitors (-): 8-hydroxyquinoline; AgNO3; BaCl2; CaCl2; deoxycholate; HgCl2; PCMB; ZnCl2
KM: 0.0025 mM for 2,6-dichloroindophenol; 0.055 mM for Fe(CN)63-; 0.11 mM for NADH (reaction with 2,6-dichloroindophenol or Fe(CN)63-)
pH optimum: 7.7 (phosphate buffer); 8.5 (Tris-HCl buffer)
Thermal stability: 50 °C (5 min, no inactivation in presence of FAD)

Chen, L.; Liu, M.Y.; Legall, J.; Fareleira, P.; Santos, H.; Xavier, A.V. Purification and characterization of an NADH-rubredoxin oxidoreductase involved in the utilization of oxygen by Desulfovibrio gigas (1993), Eur. J. Biochem., 216, 443-448.
Organisms: Megalodesulfovibrio gigas
Substrates and products: NADH + oxidized rubredoxin -> NAD+ + reduced rubredoxin (very specific towards Desulfovibrio gigas rubredoxin); reduced Desulfovibrio gigas rubredoxin + NAD+ + H+ <=> oxidized Desulfovibrio gigas rubredoxin + NADH
Cofactors: FAD (prosthetic group); FMN (prosthetic group); NADH
Inhibitors (-): Na2SO3; NaCl (70 mM, 50% inhibition); p-hydroxymercuribenzoate; PCMB
kcat: 8.42 s-1 for Desulfovibrio gigas rubredoxin
Specific activity: 12 µmol/min/mg
Subunits: x * 27000 + x * 32000, SDS-PAGE
Molecular weight: 27000 Da (x * 27000 + x * 32000, SDS-PAGE); 32000 Da (x * 27000 + x * 32000, SDS-PAGE)

Lee, H.J.; Basran, J.; Scrutton, N.S. Electron transfer from flavin to iron in the Pseudomonas oleovorans rubredoxin reductase-rubredoxin electron transfer complex (1998), Biochemistry, 37, 15513-15522.
Organisms: Pseudomonas oleovorans
Substrates and products: both the nonphysiological 1Fe form of rubredoxin and the physiological 2 Fe form combine with rubredoxin reductase to form functional electron transfer complexes. The reductive half-reaction of the rubredoxin reductase occurs by a simple one-step mechanism in which oxidized enzyme is reduced to an enzyme-NAD+ charge-transfer species; enzyme catalyzes rubredoxin-dependent reduction of cytochrome c in presence of NADH; NADH + oxidized rubredoxin -> NAD+ + reduced rubredoxin
Cofactors: NADH
Specific activity: 86 µmol/min/mg (rubredoxin-dependent reduction of cytochrome c)
Cloning: overexpression in Escherichia coli

Gomes, C.M.; Vicente, J.B.; Wasserfallen, A.; Teixeira, M. Spectroscopic studies and characterization of a novel electron-transfer chain from Escherichia coli involving a flavorubredoxin and its flavoprotein reductase partner (2000), Biochemistry, 39, 16230-16237.
Organisms: Escherichia coli
Substrates and products: NADH + oxidized rubredoxin -> NAD+ + reduced rubredoxin (enzyme mediates electron transfer from NADH to Desulfovibrio gigas rubredoxin as well as to E. coli flavorubredoxin)
Cofactors: FAD (enzyme contains FAD); NADH

Perry, A.; Tambyrajah, W.; Grossmann, J.G.; Lian, L.Y.; Scrutton, N.S. Solution structure of the two-iron rubredoxin of Pseudomonas oleovorans determined by NMR spectroscopy and solution X-ray scattering and interactions with rubredoxin reductase (2004), Biochemistry, 43, 3167-3182.
Organisms: Pseudomonas oleovorans
Natural substrates and products: reduced rubredoxin + NAD+ -> oxidized rubredoxin + NADH
Cofactors: FAD; NAD+
Stability: 20% glycerol protects against inactivation, prevents loss of FAD from the intact enzyme
Cloning: expressed in Escherichia coli TG1
Purification: recombinant protein

Vicente, J.B.; Teixeira, M. Redox and spectroscopic properties of the Escherichia coli nitric oxide-detoxifying system involving flavorubredoxin and its NADH-oxidizing redox partner (2005), J. Biol. Chem., 280, 34599-34608.
Organisms: Escherichia coli
Cofactors: FMN (redox and spectroscopic properties of FMN site)
Metals and ions: Iron (redox and spectroscopic properties of non-heme diiron site)
Variants: study of truncated versions of enzyme, one consisting only of the rubredoxin molecule, the other of its flavodiiron structural core. analysis of interaction with the physiological partner NADH:flavorubredoxin oxidoreductase
Subunits: enzyme interacts with its physiological partner NADH:flavorubredoxin oxidoreductase. Redox properties and mechanism of electron transfer are fine-tuned upon the interaction

Hagelueken, G.; Wiehlmann, L.; Adams, T.M.; Kolmar, H.; Heinz, D.W.; Tuemmler, B.; Schubert, W.D. Crystal structure of the electron transfer complex rubredoxin-rubredoxin reductase of Pseudomonas aeruginosa (2007), Proc. Natl. Acad. Sci. USA, 104, 12276-12281.
Organisms: Pseudomonas aeruginosa
Protein: alkT (Q9HTK9) (strains TBCF10839 and PAO1, gene PA5349 or rdxR)
Reaction and mechanism: reduced rubredoxin + NAD+ + H+ = oxidized rubredoxin + NADH (the electron transfer from NAD(P)H to rubredoxin involves a reductive and an oxidative step with respect to the enzyme)
Natural substrates and products: reduced rubredoxin + NAD(P)+ -> oxidized rubredoxin + NAD(P)H (the enzyme and two rubredoxins form a system indipensable for metabolizing n-alkanes, they constitute an electron transport pathway that shuttles reducing equivalents from carbon metabolism to the membrane-bound alkane hydroxylases AlkB1 and AlkB2)
Substrates and products: reduced rubredoxin + NAD(P)+ -> oxidized rubredoxin + NAD(P)H (rubredoxin-rubredoxin reductase complex formation, only a small number of direct interactions govern mutual recognition of RdxR and Rdx, corroborating the transient nature of the complex, overview, substrate binding structure and mechanism, the enzyme discriminates between two types of rubredoxins, RubA2 and RubA1, overview)
Cofactors: FAD (dependent on, binding site structure, overview); NAD(P)+ (binding site structure, overview)
Metals and ions: the electron transfer between the enzyme and rubredoxin involves a redox active Fe3+, which can be substituted for Ni2+, mechanism, overview
Variants: a mutant of Pseudomonas aeruginosa with an isogenic rdxR transposon insertion is unable to grow on hexadecane
Subunits: dimer (RdxR consists of two cofactor-binding domains and a C-terminal domain essential for the specific recognition of Rdx, crystal structure analysis, dimerization restricts access to the NAD(P)H binding pocket and results in a steric clash between the modeled adenine moiety of NAD(P)H and alpha-helix alpha8' of the neighboring molecule, RdxR dimers form at high protein concentrations used during crystallization, rather than being functionally relevant, overview)
Crystal structure: purified recombinant His-tagged enzyme, free or in complex with substrate rubredoxin, sitting drop vapour diffusion method, 20°C, 8.5 mg/ml protein in 100 mM NaCl, 50 mM Tris-HCl, pH 8.0, FAD, and 5 mM 2-mercaptoethanol, in presence or absence of rubredoxin in a 1.2 molar excess, mixing with an equal volume of reservoir solution containing 5% PEG 1000, 40% PEG 300, 0.1 M Tris-HCl, pH 7.0, mother liquor supplemented with 25% PEG 400 is used for cryoprotection, X-ray diffraction structure determination and analysis at 2.3-2.4 A resolution
Cloning: gene rdxR or PA5349, expression of His-tagged wild-type enzyme in Escherichia coli
Purification: recombinant His-tagged wild-type enzyme from Escherichia coli by nickel affinity and anion exchange chromatography, and gel filtration
Names used: NAD(P)H:rubredoxin reductase; RdxR; rubredoxin reductase

Nishikawa, K.; Shomura, Y.; Kawasaki, S.; Niimura, Y.; Higuchi, Y. Crystallization and preliminary X-ray analysis of NADH:rubredoxin oxidoreductase from Clostridium acetobutylicum (2010), Acta Crystallogr. Sect. F, 66, 23-25.
Organisms: Clostridium acetobutylicum
Protein: nroR (Q9AL95)
Function: physiological function (NROR is a versatile electron donor for scavengers of O2 and reactive oxygen species)
Expression: up-regulated (NROR is an O2-inducible protein)
Crystal structure: purified recombinant His6-tagged enzyme, sitting-drop vapour-diffusion method, 20°C, 0.001 l of 14 mg/ml protein in 20 mM Tris-HCl, pH 7.0, is mixed with 0.001 ml of reservoir solution containing 35% v/v PEG 400, 0.1 M Tris-HCl, pH 8.5, and 0.15 M MgCl2, and equilibrated against 0.1 ml of reservoir solution, X-ray diffraction structure determination and analysis at 2.1 A resolution
Cloning: amplification from genomic DNA, overexpression as His6-tagged protein in Escherichia coli strain Tuner (DE3)
Purification: recombinant His6-tagged enzyme from Escherichia coli to homogeneity
Names used: NADH:rubredoxin oxidoreductase; NROR

Nishikawa, K.; Shomura, Y.; Kawasaki, S.; Niimura, Y.; Higuchi, Y. Crystal structure of NADH:rubredoxin oxidoreductase from Clostridium acetobutylicum: A key component of the dioxygen scavenging system in obligatory anaerobes (2010), Proteins, 78, 1066-1070.
Organisms: Clostridium acetobutylicum
Protein: nroR (Q9AL95)
Cofactors: FAD (binding structure, overview); NADH (binding structure, overview)
Function: the enzyme's disulfide bonds are not involved in the electron transfer from NADH to rubredoxin catalyzed by NROR
Subunits: monomer (NROR exists as a monomer in solution, the overall structure of NROR displays a GR-fold)
Crystal structure: purified recombinant His6-tagged enzyme, sitting-drop vapour-diffusion method, 20°C, 0.001 l of 14 mg/ml protein in 20 mM Tris-HCl, pH 7.0, is mixed with 0.001 ml of reservoir solution containing 35% v/v PEG 400, 0.1 M Tris-HCl, pH 8.5, and 0.15 M MgCl2, and equilibrated against 0.1 ml of reservoir solution, X-ray diffraction structure determination and analysis at 2.1 A resolution, structure modelling, overview
Names used: NADH:rubredoxin oxidoreductase; NROR

Teimoori, A.; Ahmadian, S.; Madadkar-Sobhani, A.; Bambai, B. Rubredoxin reductase from Alcanivorax borkumensis: expression and characterization (2011), Biotechnol. Prog., 27, 1383-1389.
Organisms: Alcanivorax borkumensis, Alcanivorax borkumensis SK2
Protein: rubB (Q0VTB0) [Alcanivorax borkumensis, Alcanivorax borkumensis SK2]
Substrates and products: NADH + H+ + oxidized methyl thiazolyl tetrazolium -> NAD+ + reduced methyl thiazolyl tetrazolium [Alcanivorax borkumensis, Alcanivorax borkumensis SK2]; NADH + H+ + oxidized rubredoxin-2 -> NAD+ + reduced rubredoxin (i.e. AlkG. Isoform RubB can reduce AlkG, therefore compensating for the absence of AlkT, also a rubredoxin reductase, missing inAlcanivorax borkumensis SK2 genome) [Alcanivorax borkumensis, Alcanivorax borkumensis SK2]
KM: 1.6 mM for NADH (pH 8.0, 45°C) [Alcanivorax borkumensis]
Specific activity: 11500 µmol/min/mg (pH 8.0, 45°C) [Alcanivorax borkumensis]
Subunits: x * 41000, calculated and SDS-PAGE [Alcanivorax borkumensis]
Molecular weight: 41000 Da (x * 41000, calculated and SDS-PAGE) [Alcanivorax borkumensis]
pH optimum: 8 [Alcanivorax borkumensis]
pH range: 7-12 [Alcanivorax borkumensis]
Temperature optimum: 45 °C [Alcanivorax borkumensis]
Temperature range: 35-65 °C [Alcanivorax borkumensis]
Cloning: expression in Escherichia coli [Alcanivorax borkumensis]
Purification: recombinant protein [Alcanivorax borkumensis]
Names used: ABO_0162 (locus name) [Alcanivorax borkumensis]; rubB [Alcanivorax borkumensis]